Relations of Homo sapiens CRISPLD2 in Comparative Toxicogenomics Database, through Pathway Commons
This database curates links between chemicals and genes. Its gene-to-gene pairs are inferred by rule, often only because both genes are linked to the same chemical, so the cited papers may not show a direct effect.

CRISPLD2 has its expression controlled by ESR1 [PMID 19059307]; ESR2 [PMID 19059307]; INS [PMID 28628672]; NOG [PMID 27188386]; TGFB1 [PMID 30165855].
CRISPLD2 is affected by 17beta-estradiol [PMID 17404688, 20404318, 30165855]; 17beta-hydroxy-5alpha-androstan-3-one [PMID 29581250]; 2,3,7,8-tetrachlorodibenzodioxine [PMID 22903824, 30398377, 33387578]; 3-isobutyl-1-methyl-7H-xanthine [PMID 28628672]; Arsenic [PMID 32525701]; CGP 52608 [PMID 28238834]; Copper [PMID 20971185, 24690739]; Dasatinib [PMID 20579391]; Didecyldimethylammonium [PMID 32763356]; Lactic Acid [PMID 30851411]; Licochalcone B [PMID 33647349]; N(alpha)-methyl-L-tryptophan [PMID 31054353]; S-(1,2-dichlorovinyl)-L-cysteine [PMID 33725128]; Zinc deficiency [PMID 18593933]; aflatoxin B1 [PMID 27153756]; all-trans-retinoic acid [PMID 33167477]; amphotericin B [PMID 28534445]; aristolochic acid A [PMID 33212167]; atrazine [PMID 22378314]; benzo[a]pyrene [PMID 22316170, 27901495]; benzo[a]pyrene diol epoxide I [PMID 20382639]; bis(2-ethylhexyl) phthalate [PMID 31163220]; butan-1-ol [PMID 29432896]; cadmium dichloride [PMID 25596134]; calcitriol [PMID 26485663].
CRISPLD2 is affected by chromium atom [PMID 21437242]; cisplatin [PMID 27392435]; clodronic acid [PMID 25596134]; cytarabine [PMID 21198554]; dexamethasone [PMID 28628672]; diazinon [PMID 22964155]; disulfiram [PMID 24690739]; dorsomorphin [PMID 27188386]; doxorubicin [PMID 29803840]; formaldehyde [PMID 27664576]; hydroquinone [PMID 31256213]; indometacin [PMID 28628672]; isobutanol [PMID 29432896]; methylmercury chloride [PMID 28001369]; mifepristone [PMID 17584828]; mono(2-ethylhexyl) phthalate [PMID 36695872]; nickel atom [PMID 23195993]; potassium chromate [PMID 22714537]; progesterone [PMID 17404688, 20726854, 20864642, 21795739]; raloxifene hydrochloride [PMID 19059307]; silicon dioxide [PMID 23806026, 28425640]; sodium arsenite [PMID 34032870, 37682722]; sulforaphane [PMID 31838189]; tamoxifen [PMID 19059307]; temozolomide [PMID 31758290].
CRISPLD2 is affected by tert-butyl hydroperoxide [PMID 15336504]; trichostatin A [PMID 24935251, 28542535]; triclosan [PMID 30510588]; urethane [PMID 28818685]; valproic acid [PMID 24383497, 24935251, 26272509, 27188386, 28001369, 29154799].
CRISPLD2 is in a complex with RORA.